ModelSEED biochemistry: compounds

Bilobol (cpd07656): formula C21H34O2, charge 0, mass 318.0; SMILES CCCCCC/C=C\CCCCCCCc1cc(O)cc(O)c1; InChIKey TUGAUFMQYWZJAB-FPLPWBNLSA-N; synonyms 5-[(8Z)-Pentadec-8-en-1-yl]benzene-1,3-diol; 5-[(8Z)-pentadec-8-en-1-yl]benzene-1,3-diol; KEGG C10770
Leontiformine (cpd07657): formula C15H27N2O, charge 1, mass 250.0; SMILES O=CN1CCCC[C@@H]1[C@@H]1CC[C@@H]2CCCC[NH+]2C1; InChIKey LUGPGVVCVOWJLT-QLFBSQMISA-O; KEGG C10771
Lupinine (cpd07659): formula C10H20NO, charge 1, mass 169.0; SMILES OC[C@@H]1CCC[NH+]2CCCC[C@H]12; InChIKey HDVAWXXJVMJBAR-VHSXEESVSA-O; KEGG C10773; reaction: Cadaverine => Lupinine (rxn12068)
Matrine (cpd07660): formula C15H25N2O, charge 1, mass 248.0; SMILES O=C1CCC[C@@H]2[C@H]3CCC[NH+]4CCC[C@@H](CN12)[C@@H]34; InChIKey ZSBXGIUJOOQZMP-JLNYLFASSA-O; KEGG C10774
Multiflorine (cpd07661): formula C15H23N2O, charge 1, mass 246.0; SMILES O=C1C=CN2C[C@@H]3C[C@H](C[NH+]4CCCC[C@@H]34)[C@H]2C1; InChIKey HQSKZPOVBDNEGN-MYZSUADSSA-O; KEGG C10775
Nuttalline (cpd07662): formula C15H25N2O2, charge 1, mass 264.0; SMILES O=C1C[C@@H](O)C[C@@H]2[C@@H]3C[C@@H](CN12)[C@@H]1CCCC[NH+]1C3; InChIKey GIQKWLHFWBBSSV-IKOXMDCHSA-O; KEGG C10776
(-)-Ormosanine (cpd07663): formula C20H37N3, charge 2, mass 317.0; SMILES C1CC[C@H]([C@]23C[C@@H](C[C@@H]4CCC[NH2+][C@H]42)[C@H]2CCCCN2C3)[NH2+]C1; InChIKey YUKCLPPRYNXRAF-RFVXBFLTSA-P; KEGG C10777
Panamine (cpd07664): formula C20H35N3, charge 2, mass 315.0; SMILES C1CC[NH+]2C[C@]34C[C@@H](C[C@@H]5CCCN([C@H]6CCC[C@@H]3[NH2+]6)[C@H]54)[C@H]2C1; InChIKey MRLGBUWOAFGOBH-AKIVOZEDSA-P; KEGG C10778
Piptanthine (cpd07665): formula C20H37N3, charge 2, mass 317.0; SMILES C1CC[C@@H]([C@@]23C[C@H](C[C@H]4CCC[NH2+][C@@H]42)[C@H]2CCCCN2C3)[NH2+]C1; InChIKey YUKCLPPRYNXRAF-XUFBONQXSA-P; KEGG C10779
Retamine (cpd07666): formula C15H28N2O, charge 2, mass 250.0; SMILES O[C@H]1CCC[NH+]2C[C@@H]3C[C@H](C[NH+]4CCCC[C@@H]34)[C@@H]12; InChIKey JMXNBIDTNISOTA-AICCOOGYSA-P; KEGG C10780
Rhombifoline (cpd07667): formula C15H21N2O, charge 1, mass 244.0; SMILES C=CCC[NH+]1C[C@@H]2C[C@@H](C1)c1cccc(=O)n1C2; InChIKey ZVTFRRVBMAUIQW-STQMWFEESA-O; synonyms (1R)-3-(3-Butenyl)-1,2,3,4,5,6-hexahydro-1,5-methano-8H-pyrido[1,2- a][1,4]diazocin-8-one; (1R)-3-(3-Butenyl)-1,2,3,4,5,6-hexahydro-1,5-methano-8H-pyrido[1,2-a][1,4]diazocin-8-one; KEGG C10781
Sophoramine (cpd07668): formula C15H21N2O, charge 1, mass 244.0; SMILES O=c1cccc2n1C[C@@H]1CCC[NH+]3CCC[C@H]2[C@H]13; InChIKey MMCQRJPAMIHLQX-ZOWXZIJZSA-O; KEGG C10782
(15:1)-Cardanol (cpd07671): formula C21H34O, charge 0, mass 302.0; SMILES CCCCCC/C=C\CCCCCCCc1cccc(O)c1; InChIKey YLKVIMNNMLKUGJ-FPLPWBNLSA-N; synonyms 3-[(Z)-8-Pentadecenyl]phenol; KEGG C10785
Templetine (cpd07672): formula C20H37N3, charge 2, mass 317.0; SMILES C1CC[C@@H]([C@@]23C[C@H](C[C@H]4CCC[NH2+][C@H]42)[C@H]2CCCCN2C3)[NH2+]C1; InChIKey YUKCLPPRYNXRAF-FGSPNWDHSA-P; KEGG C10786
2,6-Dimethoxyphenol (cpd07673): formula C8H10O3, charge 0, mass 154.0; SMILES COc1cccc(OC)c1O; InChIKey KLIDCXVFHGNTTM-UHFFFAOYSA-N; synonyms 1,3-di-O-methylpyrogallol; 1,3-dimethoxy-2-hydroxybenzene; 1,3-dimethyl pyrogallate; 2-hydroxy-1,3-dimethoxybenzene; DMP; Pyrogallol 1,3-dimethyl ether; pyrogallol 1,3-dimethyl ether; KEGG C10787; MetaCyc CPD-12797; reaction: O2 + 2 2,6-Dimethoxyphenol => 2 H2O + 3,3',5,5'-tetramethoxy-1,1'-bi(cyclohexa-2,5-dien-1-ylidene)-4,4'-dione (rxn46907)
Thermospine (cpd07675): formula C15H21N2O, charge 1, mass 244.0; SMILES O=c1cccc2n1C[C@H]1C[C@H]2C[NH+]2CCCC[C@@H]12; InChIKey FQEQMASDZFXSJI-XQQFMLRXSA-O; synonyms (-)-Thermopsine; KEGG C10789
Tinctorine (cpd07676): formula C15H21N2O, charge 1, mass 244.0; SMILES C=CC[C@@H]1[C@@H]2C[C@@H](C[NH+]1C)c1cccc(=O)n1C2; InChIKey VUJISNFQYSHCGH-YNEHKIRRSA-O; KEGG C10790
Tsukushinamine A (cpd07677): formula C15H21N2O, charge 1, mass 244.0; SMILES C=CC[C@H]1[NH+]2C[C@@H]3C[C@H](C2)[C@@]12C=CCC(=O)N2C3; InChIKey DEDKBUWNGGQJMQ-KYEXWDHISA-O; KEGG C10791
Buxamine E (cpd07681): formula C26H46N2, charge 2, mass 386.0; SMILES C[C@H]([NH3+])[C@H]1CC[C@@]2(C)[C@@H]3CC[C@@H]4C(=CC3=CC[C@]12C)CC[C@H]([NH+](C)C)C4(C)C; InChIKey UVGUDMTZIJXYDY-XSWJKVCQSA-P; KEGG C10795
alpha-Chaconine (cpd07682): formula C45H74NO14, charge 1, mass 851.0; SMILES C[C@H]1CC[C@@H]2[C@@H](C)[C@H]3[C@H](C[C@H]4[C@@H]5CC=C6C[C@@H](O[C@@H]7O[C@H](CO)[C@@H](O[C@@H]8O[C@@H](C)[C@H](O)[C@@H](O)[C@H]8O)[C@H](O)[C@H]7O[C@@H]7O[C@@H](C)[C@H](O)[C@@H](O)[C@H]7O)CC[C@]6(C)[C@H]5CC[C@]34C)[NH+]2C1; InChIKey TYNQWWGVEGFKRU-AJDPQWBVSA-O; synonyms alpha-rhamnosyl-(1->2)-[alpha-rhamnosyl-(1->4)-]-beta-D-glucosyl-solanidine; KEGG C10796; MetaCyc CPD-9214; reaction: UDP-L-rhamnose + beta(1)-Chaconine <=> UDP + H+ + alpha-Chaconine (rxn25210)
Cyclobuxine (cpd07683): formula C25H44N2O, charge 2, mass 388.0; SMILES C=C1[C@@H]([NH2+]C)CC[C@]23C[C@]24CC[C@]2(C)[C@@H]([C@H](C)[NH2+]C)[C@H](O)C[C@@]2(C)[C@@H]4CC[C@@H]13; InChIKey BSNZFQANPMIOIU-WZBMPAQFSA-P; synonyms Cyclobuxine D; KEGG C10797
Cyclopamine (cpd07684): formula C27H42NO2, charge 1, mass 411.0; SMILES CC1=C2C[C@H]3[C@@H](CC=C4C[C@@H](O)CC[C@@]43C)[C@@H]2CC[C@]12O[C@@H]1C[C@H](C)C[NH2+][C@H]1[C@H]2C; InChIKey QASFUMOKHFSJGL-LAFRSMQTSA-O; KEGG C10798
Cycloprotobuxine C (cpd07685): formula C27H50N2, charge 2, mass 402.0; SMILES C[NH2+][C@H]1CC[C@]23C[C@]24CC[C@]2(C)[C@@H]([C@H](C)[NH+](C)C)CC[C@@]2(C)[C@@H]4CC[C@H]3C1(C)C; InChIKey PLKVWYPBRRRIQG-QGSMACLHSA-P; KEGG C10799
Grevillol (cpd07686): formula C19H32O2, charge 0, mass 292.0; SMILES CCCCCCCCCCCCCc1cc(O)cc(O)c1; InChIKey UXOGOSLLGMYCNL-UHFFFAOYSA-N; KEGG C10800
Cyclovirobuxine C (cpd07687): formula C27H50N2O, charge 2, mass 418.0; SMILES C[NH2+][C@H]1CC[C@]23C[C@]24CC[C@]2(C)[C@@H]([C@H](C)[NH+](C)C)[C@H](O)C[C@@]2(C)[C@@H]4CC[C@H]3C1(C)C; InChIKey IDOHCEDWHOEHNL-ZUDQDPCPSA-P; KEGG C10801
5-(Heptadec-12-enyl)resorcinol (cpd07688): formula C23H38O2, charge 0, mass 346.0; SMILES CCCC/C=C\CCCCCCCCCCCc1cc(O)cc(O)c1; InChIKey KDUIMXINOLVPCT-WAYWQWQTSA-N; KEGG C10802
Demissine (cpd07689): formula C50H84NO20, charge 1, mass 1017.0; SMILES C[C@H]1CC[C@H]2[C@@H](C)[C@H]3[C@H](C[C@H]4[C@@H]5CC[C@H]6C[C@@H](O[C@@H]7O[C@H](CO)[C@H](O[C@@H]8O[C@H](CO)[C@@H](O)[C@H](O[C@@H]9OC[C@@H](O)[C@H](O)[C@H]9O)[C@H]8O[C@@H]8O[C@H](CO)[C@@H](O)[C@H](O)[C@H]8O)[C@H](O)[C@H]7O)CC[C@]6(C)[C@H]5CC[C@]34C)[NH+]2C1; InChIKey KWRYHKRVKRBBBU-RDQTZTQHSA-O; KEGG C10803
2-Hydroxymethylbenzoic acid (cpd07690): formula C8H7O3, charge -1, mass 151.0; SMILES O=C([O-])c1ccccc1CO; InChIKey MGMNPSAERQZUIM-UHFFFAOYSA-M; synonyms 2-(Hydroxymethyl)benzoic acid; 2-ethylbenzoate; KEGG C10804; MetaCyc CPD-19749; reaction: NADP + 2-Hydroxymethylbenzoic acid <=> NADPH + H+ + o-Formylbenzoic acid (rxn47654)
Leiocarposide (cpd07691): formula C27H34O16, charge 0, mass 614.0; SMILES COc1c(O[C@@H]2O[C@H](CO)[C@@H](O)[C@H](O)[C@H]2O)ccc(O)c1C(=O)OCc1ccccc1O[C@@H]1O[C@H](CO)[C@@H](O)[C@H](O)[C@H]1O; InChIKey WQQJTVODGXZMHF-WRXRYXBBSA-N; KEGG C10805
Funtumine (cpd07692): formula C21H36NO, charge 1, mass 318.0; SMILES CC(=O)[C@H]1CC[C@H]2[C@@H]3CC[C@H]4C[C@H]([NH3+])CC[C@]4(C)[C@H]3CC[C@]12C; InChIKey POWBIOMTXFDIOP-SYBPFIFISA-O; KEGG C10806
Germine (cpd07693): formula C27H44NO8, charge 1, mass 509.0; SMILES C[C@H]1CC[C@@H]2[NH+](C1)C[C@@H]1[C@H]([C@@H](O)[C@H](O)[C@]3(O)[C@H]1C[C@@]14O[C@@]5(O)[C@@H](C[C@@H](O)[C@@H]31)[C@]4(C)CC[C@@H]5O)[C@]2(C)O; InChIKey RNPABQVCNAUEIY-LFIJUETPSA-O; KEGG C10807
Kashmirine (cpd07694): formula C27H44NO3, charge 1, mass 429.0; SMILES C[C@H]1CC[C@@H]2[NH+](C1)C[C@H]1[C@@H]3C[C@H]4[C@@H](CC(=O)[C@H]5C[C@@H](O)CC[C@@]54C)[C@@H]3CC[C@@H]1[C@]2(C)O; InChIKey IQDIERHFZVCNRZ-YUYPDVIUSA-O; synonyms Cevan-6-one, 3,20-dihydroxy-, (3-beta,5-alpha,17-beta)-; Imperialine; Peiminine; KEGG C10808
Cardol (cpd07695): formula C21H36O2, charge 0, mass 320.0; SMILES CCCCCCCCCCCCCCCc1cc(O)cc(O)c1; InChIKey KVVSCMOUFCNCGX-UHFFFAOYSA-N; synonyms 5-Pentadecylresorcinol; KEGG C10809
Irehine (cpd07696): formula C23H40NO, charge 1, mass 346.0; SMILES C[C@@H]([C@H]1CC[C@H]2[C@@H]3CC=C4C[C@@H](O)CC[C@]4(C)[C@H]3CC[C@]12C)[NH+](C)C; InChIKey UJGXCOFZMJCRLN-VBFLNORGSA-O; KEGG C10810
Jervine (cpd07697): formula C27H40NO3, charge 1, mass 425.0; SMILES CC1=C2C(=O)[C@H]3[C@@H](CC=C4C[C@@H](O)CC[C@@]43C)[C@@H]2CC[C@]12O[C@@H]1C[C@H](C)C[NH2+][C@H]1[C@H]2C; InChIKey CLEXYFLHGFJONT-DNMILWOZSA-O; KEGG C10811
Piperonal (cpd07698): formula C8H6O3, charge 0, mass 150.0; SMILES O=Cc1ccc2c(c1)OCO2; InChIKey SATCULPHIDQDRE-UHFFFAOYSA-N; synonyms 1,3-benzodioxole-5-carbaldehyde; 1,3-benzodioxole-5-carboxaldehyde; 3,4-(methylenedioxy)benzaldehyde; 3,4-dihydroxybenzaldehyde methylene ketal; 3,4-methylenedioxybenzaldehyde; 5-formyl-1,3-benzodioxole; heliotropin; heliotropine; KEGG C10812; MetaCyc CPD-19433; ChEBI 8240; reaction: ATP + NADPH + H+ + piperonylate <=> NADP + PPi + AMP + Piperonal (rxn56616)
Kurchessine (cpd07699): formula C25H46N2, charge 2, mass 374.0; SMILES C[C@@H]([C@H]1CC[C@H]2[C@@H]3CC=C4C[C@@H]([NH+](C)C)CC[C@]4(C)[C@H]3CC[C@]12C)[NH+](C)C; InChIKey YTNIUPZRMQLHNV-XSIUSZODSA-P; KEGG C10813
Paravallarine (cpd07700): formula C22H34NO2, charge 1, mass 344.0; SMILES C[NH2+][C@H]1CC[C@@]2(C)C(=CC[C@H]3[C@@H]4CC[C@@H]5[C@H](C)OC(=O)[C@]54CC[C@@H]32)C1; InChIKey RSFPISDAJMWREU-CDFICMNGSA-O; KEGG C10814
Protoveratrine A (cpd07701): formula C41H64NO14, charge 1, mass 793.0; SMILES CC[C@@H](C)C(=O)O[C@H]1[C@H](O)[C@H]2[C@@H](C[NH+]3C[C@@H](C)CC[C@H]3[C@@]2(C)O)[C@@H]2C[C@]34O[C@]5(O)[C@@H](OC(=O)C(C)(O)CC)CC[C@@]3(C)[C@@H]5[C@@H](OC(C)=O)[C@@H](OC(C)=O)[C@H]4[C@@]21O; InChIKey HYTGGNIMZXFORS-KSUKFXFZSA-O; KEGG C10815
Protoveratrine B (cpd07702): formula C41H64NO15, charge 1, mass 809.0; SMILES CC[C@@H](C)C(=O)O[C@H]1[C@H](O)[C@H]2[C@@H](C[NH+]3C[C@@H](C)CC[C@H]3[C@@]2(C)O)[C@@H]2C[C@]34O[C@]5(O)[C@@H](OC(=O)C(C)(O)[C@@H](C)O)CC[C@@]3(C)[C@@H]5[C@@H](OC(C)=O)[C@@H](OC(C)=O)[C@H]4[C@@]21O; InChIKey BFLXOMFFVWQPAZ-AIGRQPANSA-O; KEGG C10816
Protoverine (cpd07703): formula C27H44NO9, charge 1, mass 525.0; SMILES C[C@H]1CC[C@@H]2[NH+](C1)C[C@@H]1[C@H]([C@@H](O)[C@H](O)[C@]3(O)[C@H]1C[C@@]14O[C@@]5(O)[C@@H]([C@@H](O)[C@@H](O)[C@@H]31)[C@]4(C)CC[C@@H]5O)[C@]2(C)O; InChIKey CKJAABZFXLMMCS-OILZKMOASA-O; KEGG C10817
Solacapine (cpd07704): formula C27H50N2O2, charge 2, mass 433.0; SMILES C[C@H]1C[NH2+][C@H]([C@@H](C)[C@H]2[C@H](O)C[C@H]3[C@@H]4CC[C@H]5C[C@@H]([NH3+])CC[C@]5(C)[C@H]4CC[C@]23C)[C@@H](O)C1; InChIKey SSDNUGHQUZHHEE-YGUMODFPSA-P; KEGG C10818
Solamargine (cpd07705): formula C45H74NO15, charge 1, mass 867.0; SMILES C[C@@H]1CC[C@@]2([NH2+]C1)O[C@H]1C[C@H]3[C@@H]4CC=C5C[C@@H](O[C@@H]6O[C@H](CO)[C@@H](O[C@@H]7O[C@@H](C)[C@H](O)[C@@H](O)[C@H]7O)[C@H](O)[C@H]6O[C@@H]6O[C@@H](C)[C@H](O)[C@@H](O)[C@H]6O)CC[C@]5(C)[C@H]4CC[C@]3(C)[C@H]1[C@@H]2C; InChIKey MBWUSSKCCUMJHO-ZGXDEBHDSA-O; KEGG C10819, G03473
Solanine (cpd07706): formula C45H74NO15, charge 1, mass 867.0; SMILES C[C@H]1CC[C@H]2[C@@H](C)[C@H]3[C@H](C[C@H]4[C@@H]5CC=C6C[C@@H](O[C@@H]7O[C@H](CO)[C@H](O)[C@H](O[C@@H]8O[C@H](CO)[C@@H](O)[C@H](O)[C@H]8O)[C@H]7O[C@@H]7O[C@@H](C)[C@H](O)[C@@H](O)[C@H]7O)CC[C@]6(C)[C@H]5CC[C@]34C)[NH+]2C1; InChIKey ZGVSETXHNHBTRK-NPQOSWHTSA-O; synonyms alpha-Solanin; KEGG C10820; MetaCyc CPD-9210
Solanocapsine (cpd07707): formula C27H48N2O2, charge 2, mass 431.0; SMILES C[C@H]1C[NH2+][C@@H]2[C@@H](C)[C@H]3[C@@H](C[C@H]4[C@@H]5CC[C@H]6C[C@@H]([NH3+])CC[C@]6(C)[C@H]5CC[C@]34C)O[C@@]2(O)C1; InChIKey ZPTJKUUQUDRHTL-QAQRTNARSA-P; KEGG C10821
Populin (cpd07709): formula C20H22O8, charge 0, mass 390.0; SMILES O=C(OC[C@H]1O[C@@H](Oc2ccccc2CO)[C@H](O)[C@@H](O)[C@@H]1O)c1ccccc1; InChIKey HHSKNLJWHGXWPK-BFMVXSJESA-N; KEGG C10823
Solasonine (cpd07710): formula C45H74NO16, charge 1, mass 883.0; SMILES C[C@@H]1CC[C@@]2([NH2+]C1)O[C@H]1C[C@H]3[C@@H]4CC=C5C[C@@H](O[C@@H]6O[C@H](CO)[C@H](O)[C@H](O[C@@H]7O[C@H](CO)[C@@H](O)[C@H](O)[C@H]7O)[C@H]6O[C@@H]6O[C@@H](C)[C@H](O)[C@@H](O)[C@H]6O)CC[C@]5(C)[C@H]4CC[C@]3(C)[C@H]1[C@@H]2C; InChIKey QCTMYNGDIBTNSK-XEAAVONHSA-O; KEGG C10824, G01769